RHEA:20457: D-arabinose 1-dehydrogenase (NAD(+))

Enzyme classification: EC 1.1.1.116, D-arabinose 1-dehydrogenase (NAD(+)); EC 1.1.1.117, D-arabinose 1-dehydrogenase [NAD(P)(+)]
Equation: D-arabinose + NAD(+) = D-arabinono-1,4-lactone + NADH + H(+)
Left side:
- D-arabinose [D-arabinopyranose]: CHEBI:46994; formula C5H10O5, charge 0; SMILES OC1OC[C@@H](O)[C@@H](O)[C@@H]1O
- NAD(+) [NAD(1−)]: CHEBI:57540; formula C21H26N7O14P2, charge -1; SMILES NC(=O)c1ccc[n+]([C@@H]2O[C@H](COP(=O)([O-])OP(=O)([O-])OC[C@H]3O[C@@H](n4cnc5c(N)ncnc54)[C@H](O)[C@@H]3O)[C@@H](O)[C@H]2O)c1
Right side:
- D-arabinono-1,4-lactone: CHEBI:16292; formula C5H8O5, charge 0; SMILES O=C1O[C@H](CO)[C@@H](O)[C@@H]1O
- NADH [NADH(2−)]: CHEBI:57945; formula C21H27N7O14P2, charge -2; SMILES NC(=O)C1=CN([C@@H]2O[C@H](COP(=O)([O-])OP(=O)([O-])OC[C@H]3O[C@@H](n4cnc5c(N)ncnc54)[C@H](O)[C@@H]3O)[C@@H](O)[C@H]2O)C=CC1
- H(+) [hydron]: CHEBI:15378; formula H, charge 1; SMILES [H+]
Reaction SMILES (left to right): OC1OC[C@@H](O)[C@@H](O)[C@@H]1O.NC(=O)C1=CC=C[N+]([C@@H]2O[C@H](COP(=O)([O-])OP(=O)([O-])OC[C@H]3O[C@@H](N4C=NC5=C4N=CN=C5N)[C@H](O)[C@@H]3O)[C@@H](O)[C@H]2O)=C1>>O=C1O[C@H](CO)[C@@H](O)[C@@H]1O.NC(=O)C1=CN([C@@H]2O[C@H](COP(=O)([O-])OP(=O)([O-])OC[C@H]3O[C@@H](N4C=NC5=C4N=CN=C5N)[C@H](O)[C@@H]3O)[C@@H](O)[C@H]2O)C=CC1.[H+]
Status: approved, chemically balanced.
Gene Ontology function: GO:0047816 D-arabinose 1-dehydrogenase (NAD+) activity
Cross-references: MetaCyc 1.1.1.117-RXN; MetaCyc D-ARABINOSE-1-DEHYDROGENASE-RXN; KEGG R01574

Enzymes curated in Swiss-Prot (2 proteins, 1 organisms):
- Saccharomyces cerevisiae (strain ATCC 204508 / S288c) (Baker's yeast): ARA1, D-arabinose dehydrogenase [NAD(P)+] heavy chain (P38115); ARA2, D-arabinose 1-dehydrogenase (Q04212)

Literature: PMID:5845849, PMID:5845848, PMID:5845847
